Pereira2018 - Genome-scale metabolic model for Actinobacillus succinogenes 130Z (BioModels MODEL1804130001): Reactions with no subsystem (part 1 of 5)
Organism: Actinobacillus succinogenes
652 reactions and 535 genes.

1. L-Arabinose aldose-ketose-isomerase (ARAI), EC 5.3.1.4
   L-Arabinose <-> L-Ribulose  (cytosol)
   Genes: Asuc_0494

2. ATP:L-ribulose 5-phosphotransferase (RBK_L1), EC 2.7.1.16
   L-Ribulose + ATP <-> ADP + L-Ribulose 5-phosphate  (cytosol)
   Genes: Asuc_0493

3. L-ribulose-5-phosphate 3-epimerase (X5PL3E), EC 5.1.3.22
   L-Ribulose 5-phosphate <-> L-Xylulose 5-phosphate  (cytosol)
   Genes: Asuc_0235

4. ATP:L-xylulose 5-phosphotransferase (XYLK2), EC 2.7.1.53
   ATP + L-Xylulose <-> ADP + L-Xylulose 5-phosphate  (cytosol)
   Genes: Asuc_0084 or Asuc_0274

5. L-ribulose-5-phosphate 4-epimerase (RBP4E), EC 5.1.3.4
   L-Ribulose 5-phosphate <-> D-Xylulose 5-phosphate  (cytosol)
   Genes: Asuc_0234

6. D-Fructose 6-phosphate:D-glyceraldehyde-3-phosphate glycolaldehyde transferase (TKT2), EC 2.2.1.1
   D-Fructose 6-phosphate + D-Glyceraldehyde 3-phosphate <-> D-Xylulose 5-phosphate + D-Erythrose 4-phosphate  (cytosol)
   Genes: Asuc_0265 or Asuc_0171

7. Phosphoenolpyruvate:D-erythrose-4-phosphate C-(1-carboxyvinyl)transferase (phosphate hydrolysing, 2-carboxy-2-oxoethyl-forming) (DDPA), EC 2.5.1.54
   Phosphoenolpyruvate + H2O + D-Erythrose 4-phosphate -> Orthophosphate + 2-Dehydro-3-deoxy-D-arabino-heptonate 7-phosphate  (cytosol)
   Genes: Asuc_1570 or Asuc_1428

8. 2-Dehydro-3-deoxy-D-arabino-heptonate 7-phosphate phosphate-lyase (cyclyzing) (DHQS), EC 4.2.3.4
   2-Dehydro-3-deoxy-D-arabino-heptonate 7-phosphate -> 3-Dehydroquinate + Orthophosphate  (cytosol)
   Genes: Asuc_0263

9. 3-Dehydroquinate hydro-lyase (DHQTi), EC 4.2.1.10
   3-Dehydroquinate <-> 3-Dehydroshikimate + H2O  (cytosol)
   Genes: Asuc_0641

10. Shikimate:NADP+ 3-oxidoreductase (SHK3Dr), EC 1.1.1.25
   3-Dehydroshikimate + NADPH + H+ -> NADP+ + Shikimate  (cytosol)
   Genes: Asuc_0337

11. ATP:shikimate 3-phosphotransferase (SHKK), EC 2.7.1.71
   ATP + Shikimate -> ADP + Shikimate 3-phosphate  (cytosol)
   Genes: Asuc_0264

12. Phosphoenolpyruvate:3-phosphoshikimate 5-O-(1-carboxyvinyl)-transferase (PSCVT), EC 2.5.1.19
   Phosphoenolpyruvate + Shikimate 3-phosphate <-> 5-O-(1-Carboxyvinyl)-3-phosphoshikimate + Orthophosphate  (cytosol)
   Genes: Asuc_0924

13. 5-O-(1-Carboxyvinyl)-3-phosphoshikimate phosphate-lyase (chorismate-forming) (CHORS), EC 4.2.3.5
   5-O-(1-Carboxyvinyl)-3-phosphoshikimate -> Chorismate + Orthophosphate  (cytosol)
   Genes: Asuc_0966

14. chorismate hydroxymutase (ICHORS), EC 5.4.4.2
   Chorismate <-> Isochorismate  (cytosol)
   Genes: Asuc_0784

15. 2-succinyl-5-enolpyruvyl-6-hydroxy-3-cyclohexene-1-carboxylate synthase (SEPHCHCS), EC 2.2.1.9
   2-Oxoglutarate + Isochorismate <-> 2-Succinyl-5-enolpyruvyl-6-hydroxy-3-cyclohexene-1-carboxylate + CO2  (cytosol)
   Genes: Asuc_0785

16. 2-succinyl-6-hydroxy-2,4-cyclohexadiene-1-carboxylate synthase (SHCHCS3), EC 4.2.99.20
   2-Succinyl-5-enolpyruvyl-6-hydroxy-3-cyclohexene-1-carboxylate -> (1R,6R)-6-Hydroxy-2-succinylcyclohexa-2,4-diene-1-carboxylate + Pyruvate  (cytosol)
   Genes: Asuc_0652

17. (1R,6R)-6-hydroxy-2-succinylcyclohexa-2,4-diene-1-carboxylate hydrolyase (2-succinylbenzoate-forming) (SUCBZS), EC 4.2.1.113
   (1R,6R)-6-Hydroxy-2-succinylcyclohexa-2,4-diene-1-carboxylate -> 2-Succinylbenzoate + H2O  (cytosol)
   Genes: Asuc_0649

18. O-Succinylbenzoate:CoA ligase (AMP-forming) (SUCBZL), EC 6.2.1.26
   2-Succinylbenzoate + ATP + CoA -> AMP + Diphosphate + 2-Succinylbenzoyl-CoA  (cytosol)
   Genes: Asuc_0964

19. 4-(2-carboxyphenyl)-4-oxobutanoyl-CoA dehydratase (cyclizing) (DHNCOAS), EC 4.1.3.36
   2-Succinylbenzoyl-CoA -> 1,4-Dihydroxy-2-naphthoyl-CoA + H2O  (cytosol)
   Genes: Asuc_0650

20. 1,4-dihydroxy-2-naphthoyl-CoA hydrolase (DHNCOAT), EC 3.1.2.28
   1,4-Dihydroxy-2-naphthoyl-CoA + H2O -> 1,4-Dihydroxy-2-naphthoate + CoA  (cytosol)
   Genes: Asuc_1561

21. all-trans-polyprenyl diphosphate:1,4-dihydroxy-2-naphthoate polyprenyltransferase (DHNAOT4), EC 2.5.1.74
   all-trans-Octaprenyl diphosphate + 1,4-Dihydroxy-2-naphthoate -> Diphosphate + 2-Demethylmenaquinone + CO2  (cytosol)
   Genes: Asuc_0515

22. S-adenosyl-L-methione:demethylmenaquinone methyltransferase (AMMQLT8), EC 2.1.1.163
   2-Demethylmenaquinone + S-Adenosyl-L-methionine -> Menaquinone + S-Adenosyl-L-homocysteine  (cytosol)
   Genes: Asuc_0007

23. S-Adenosyl-L-homocysteine homocysteinylribohydrolase (AHCYSNS), EC 3.2.2.9
   H2O + S-Adenosyl-L-homocysteine -> S-Ribosyl-L-homocysteine + Adenine  (cytosol)
   Genes: Asuc_1510

24. AMP:diphosphate phospho-D-ribosyltransferase (ADPT), EC 2.4.2.7
   AMP + Diphosphate <-> Adenine + 5-Phospho-alpha-D-ribose 1-diphosphate  (cytosol)
   Genes: Asuc_0970

25. Deoxyadenosine:orthophosphate ribosyltransferase (PUNP2), EC 2.4.2.1
   Orthophosphate + Deoxyadenosine <-> Adenine + 2-Deoxy-D-ribose 1-phosphate  (cytosol)
   Genes: Asuc_0624

26. 2-deoxy-D-ribose 1-phosphate 1,5-phosphomutase (PPM2), EC 5.4.2.7
   2-Deoxy-D-ribose 1-phosphate <-> 2-Deoxy-D-ribose 5-phosphate  (cytosol)
   Genes: Asuc_0625

27. 2-deoxy-D-ribose-5-phosphate acetaldehyde-lyase (D-glyceraldehyde-3-phosphate-forming) (DRPA), EC 4.1.2.4
   2-Deoxy-D-ribose 5-phosphate <-> D-Glyceraldehyde 3-phosphate + Acetaldehyde  (cytosol)
   Genes: Asuc_2015

28. acetaldehyde:NAD+ oxidoreductase (CoA-acetylating) (ACALD), EC 1.2.1.10
   NAD+ + Acetaldehyde + CoA <-> NADH + Acetyl-CoA + H+  (cytosol)
   Genes: Asuc_0591

29. acetyl-CoA:L-glutamate N-acetyltransferase (ACGS), EC 2.3.1.1
   L-Glutamate + Acetyl-CoA -> N-Acetyl-L-glutamate + CoA  (cytosol)
   Genes: Asuc_0891

30. ATP:N-acetyl-L-glutamate 5-phosphotransferase (ACGK), EC 2.7.2.8
   N-Acetyl-L-glutamate + ATP -> N-Acetyl-L-glutamate 5-phosphate + ADP  (cytosol)
   Genes: Asuc_0254

31. N-acetyl-L-glutamate-5-semialdehyde:NADP+ 5-oxidoreductase (phosphrylating) (AGPR), EC 1.2.1.38
   NADP+ + Orthophosphate + N-Acetyl-L-glutamate 5-semialdehyde <-> NADPH + N-Acetyl-L-glutamate 5-phosphate + H+  (cytosol)
   Genes: Asuc_0255

32. Acetyl-CoA:citrate CoA-transferase (CITLY), EC 2.8.3.10
   Acetyl-CoA + Citrate <-> (3S)-Citryl-CoA + Acetate  (cytosol)
   Genes: (Asuc_1195 or Asuc_1194) or Asuc_1196

33. N2-acetyl-L-2,4-diaminobutanoate amidohydrolase (ADABUTDC), EC 3.5.1.-
   H2O + N-alpha-Acetyl-L-2,4-diaminobutyrate <-> L-2,4-Diaminobutanoate + Acetate  (cytosol)
   Genes: Asuc_0856

34. L-2,4-diaminobutanoate carboxy-lyase (DABUTDC), EC 4.1.1.86
   L-2,4-Diaminobutanoate -> CO2 + 1,3-Diaminopropane  (cytosol)
   Genes: Asuc_1359 or Asuc_1496

35. L-2,4-diaminobutyrate:2-oxoglutarate 4-aminotransferase (DABOT), EC 2.6.1.76
   L-Glutamate + L-Aspartate 4-semialdehyde <-> L-2,4-Diaminobutanoate + 2-Oxoglutarate  (cytosol)
   Genes: Asuc_1495

36. O-Phospho-4-hydroxy-L-threonine:2-oxoglutarate aminotransferase (OHPBAT), EC 2.6.1.52
   2-Oxoglutarate + O-Phospho-4-hydroxy-L-threonine <-> L-Glutamate + 2-Oxo-3-hydroxy-4-phosphobutanoate  (cytosol)
   Genes: Asuc_0922

37. 5-Amino-2-oxopentanoate:2-oxoglutarate aminotransferase (HSTPT), EC 2.6.1.9
   L-Histidinol phosphate + 2-Oxoglutarate <-> L-Glutamate + 3-(Imidazol-4-yl)-2-oxopropyl phosphate  (cytosol)
   Genes: Asuc_0633 or Asuc_0923

38. 7,8-dihydropteroate:L-glutamate ligase (ADP-forming) (DHFS), EC 6.3.2.17
   L-Glutamate + ATP + Dihydropteroate -> Dihydrofolate + ADP + Orthophosphate  (cytosol)
   Genes: Asuc_1382

39. 5,6,7,8-tetrahydrofolate:NADP+ oxidoreductase (DHFR), EC 1.5.1.3
   NADPH + Dihydrofolate + H+ -> Tetrahydrofolate + NADP+  (cytosol)
   Genes: Asuc_0714

40. 10-Formyltetrahydrofolate:5'-phosphoribosylglycinamide formyltransferase (GARFT), EC 2.1.2.2
   5'-Phosphoribosylglycinamide + 10-Formyltetrahydrofolate <-> Tetrahydrofolate + 5'-Phosphoribosyl-N-formylglycinamide  (cytosol)
   Genes: Asuc_0730

41. 5'-Phosphoribosylformylglycinamide:L-glutamine amido-ligase (ADP-forming) (PRFGS), EC 6.3.5.3
   5'-Phosphoribosyl-N-formylglycinamide + H2O + L-Glutamine + ATP -> L-Glutamate + 2-(Formamido)-N1-(5'-phosphoribosyl)acetamidine + ADP + Orthophosphate  (cytosol)
   Genes: Asuc_0422

42. 2-(Formamido)-N1-(5-phosphoribosyl)acetamidine cyclo-ligase (ADP-forming) (PRAIS), EC 6.3.3.1
   2-(Formamido)-N1-(5'-phosphoribosyl)acetamidine + ATP -> Aminoimidazole ribotide + ADP + Orthophosphate  (cytosol)
   Genes: Asuc_0729

43. 5-amino-1-(5-phospho-D-ribosyl)imidazole:carbon-dioxide ligase (ADP-forming) (AIRC2), EC 6.3.4.18
   Aminoimidazole ribotide + ATP + Carbonic acid -> ADP + Orthophosphate + 5-Carboxyamino-1-(5-phospho-D-ribosyl)imidazole  (cytosol)
   Genes: Asuc_1573

44. 5-carboxyamino-1-(5-phospho-D-ribosyl)imidazole carboxymutase (AIRC3), EC 5.4.99.18
   5-Carboxyamino-1-(5-phospho-D-ribosyl)imidazole -> 1-(5-Phospho-D-ribosyl)-5-amino-4-imidazolecarboxylate  (cytosol)
   Genes: Asuc_1572

45. 1-(5-Phosphoribosyl)-5-amino-4-carboxyimidazole:L-aspartate ligase (ADP-forming) (PRASCSi), EC 6.3.2.6
   L-Aspartate + 1-(5-Phospho-D-ribosyl)-5-amino-4-imidazolecarboxylate + ATP -> ADP + Orthophosphate + 1-(5'-Phosphoribosyl)-5-amino-4-(N-succinocarboxamide)-imidazole  (cytosol)
   Genes: Asuc_0983

46. 1-(5'-Phosphoribosyl)-5-amino-4-(N-succinocarboxamide)-imidazole AMP-lyase (ADSL2r), EC 4.3.2.2
   1-(5'-Phosphoribosyl)-5-amino-4-(N-succinocarboxamide)-imidazole <-> Fumarate + 1-(5'-Phosphoribosyl)-5-amino-4-imidazolecarboxamide  (cytosol)
   Genes: Asuc_0027

47. 10-Formyltetrahydrofolate:5'-phosphoribosyl-5-amino-4-imidazolecarboxamide formyltransferase (AICART), EC 2.1.2.3
   10-Formyltetrahydrofolate + 1-(5'-Phosphoribosyl)-5-amino-4-imidazolecarboxamide <-> Tetrahydrofolate + 1-(5'-Phosphoribosyl)-5-formamido-4-imidazolecarboxamide  (cytosol)
   Genes: Asuc_1147

48. IMP 1,2-hydrolase (decyclizing) (IMPC), EC 2.1.2.3
   H2O + IMP <-> 1-(5'-Phosphoribosyl)-5-formamido-4-imidazolecarboxamide  (cytosol)
   Genes: Asuc_1147

49. CAV
   0.3863 Spermidine + 0.0128 5-Methyltetrahydrofolate + 0.0176 Nickel + 0.0128 Tetrahydrofolate + 0.0128 Siroheme + 0.0128 2-Demethylmenaquinol 8 + 0.0128 S-Adenosyl-L-methionine + 0.0186 Zinc + 0.0386 Copper + 0.1024 NAD+ + 10.637 Potassium + 0.0056 Succinyl-CoA + 0.0018 Malonyl-CoA + 0.4727 Magnesium + 0.0128 Riboflavin + 0.0064 NADP+ + 0.0001 Biotin + 0.0128 Heme + 0.709 NH4+ + 0.0128 Thiamin diphosphate + 0.2836 Chloride + 0.016 Acetyl-CoA + 0.0128 FAD + 0.2837 Calcium + 0.0377 Manganese + 0.0128 10-Formyltetrahydrofolate + 0.0128 Adenosylcobalamin + 0.0014 Co2+ + 0.0066 Molybdoenzyme molybdenum cofactor + 0.0142 [4Fe-4S] iron-sulfur cluster + 0.0128 Heme O C49H56FeN4O5 + 1.9058 Putrescine + 0.0128 5,10-Methylenetetrahydrofolate + 0.0128 Chorismate + 0.0128 Pyridoxal phosphate + 0.0128 Glutathione + 0.4256 Fe3+ + 0.0128 Menaquinone + 0.0014 [2Fe-2S] iron-sulfur cluster + 0.366 Fe2+ + 0.2364 Sulfate + 0.0096 CoA -> CAV  (cytosol)

50. Biomass
   0.142 RNA + 0.40701 Glycogen + 0.035 PEPTIDO + 0.01235 Lps c + 0.088 PHOSPHOLIPID + 0.568 PROTEIN + 0.01 CAV + 0.044 DNA -> BIOMASS  (cytosol)

51. 5,10-Methylenetetrahydrofolate:glycine hydroxymethyltransferase (GHMT2r), EC 2.1.2.1
   5,10-Methylenetetrahydrofolate + Glycine + H2O <-> L-Serine + Tetrahydrofolate  (cytosol)
   Genes: Asuc_1360

52. acetyl-CoA:L-serine O-acetyltransferase (SERAT), EC 2.3.1.30
   L-Serine + Acetyl-CoA <-> O-Acetyl-L-serine + CoA  (cytosol)
   Genes: Asuc_0384

53. O3-acetyl-L-serine:hydrogen-sulfide 2-amino-2-carboxyethyltransferase (CYSS), EC 2.5.1.47
   O-Acetyl-L-serine + Hydrogen sulfide -> Acetate + L-Cysteine  (cytosol)
   Genes: Asuc_2108

54. ATP:acetate phosphotransferase (ACKr), EC 2.7.2.1
   Acetate + ATP <-> ADP + Acetyl phosphate  (cytosol)
   Genes: Asuc_1661

55. acetyl-CoA:phosphate acetyltransferase (PTAr), EC 2.3.1.8
   Acetyl-CoA + Orthophosphate <-> Acetyl phosphate + CoA  (cytosol)
   Genes: Asuc_1662

56. citrate oxaloacetate-lyase (forming acetate from the pro-S carboxymethyl group of citrate) (CITL), EC 4.1.3.6
   Citrate <-> Oxaloacetate + Acetate  (cytosol)
   Genes: (Asuc_1195 or Asuc_1194) or Asuc_1196

57. (S)-malate:NAD+ oxidoreductase (MDH), EC 1.1.1.37
   NAD+ + (S)-Malate <-> NADH + Oxaloacetate + H+  (cytosol)
   Genes: Asuc_1612

58. ATP:oxaloacetate carboxy-lyase (transphosphorylating;phosphoenolpyruvate-forming) (PPCK), EC 4.1.1.49
   Oxaloacetate + ATP <-> Phosphoenolpyruvate + ADP + CO2  (cytosol)
   Genes: Asuc_0221

59. phosphoenolpyruvate:D-arabinose-5-phosphate C-(1-carboxyvinyl)transferase (phosphate-hydrolysing, 2-carboxy-2-oxoethyl-forming) (KDOPS), EC 2.5.1.55
   Phosphoenolpyruvate + H2O + D-Arabinose 5-phosphate -> 3-Deoxy-D-manno-octulosonate 8-phosphate + Orthophosphate  (cytosol)
   Genes: Asuc_1433

60. 3-Deoxy-D-manno-octulosonate-8-phosphate 8-phosphohydrolase (KDOPP), EC 3.1.3.45
   3-Deoxy-D-manno-octulosonate 8-phosphate + H2O -> 3-Deoxy-D-manno-octulosonate + Orthophosphate  (cytosol)
   Genes: Asuc_1672

61. CTP:3-deoxy-D-manno-octulosonate cytidylyltransferase (KDOCT2), EC 2.7.7.38
   3-Deoxy-D-manno-octulosonate + CTP <-> CMP-3-deoxy-D-manno-octulosonate + Diphosphate  (cytosol)
   Genes: Asuc_1726

62. CMP-3-deoxy-D-manno-oct-2-ulosonate:lipid IVA 3-deoxy-D-manno-oct-2-ulosonate transferase (MOAT), EC 2.4.99.12
   2,3,2'3'-Tetrakis(3-hydroxytetradecanoyl)-D-glucosaminyl-1,6-beta-D-glucosamine 1,4'-bisphosphate + CMP-3-deoxy-D-manno-octulosonate -> 3-Deoxy-D-manno-octulosonyl-lipid IV(A) + CMP  (cytosol)
   Genes: Asuc_0676

63. CMP-3-deoxy-D-manno-oct-2-ulosonate:(KDO)-lipid IVA 3-deoxy-D-manno-oct-2-ulosonate transferase (MOAT2), EC 2.4.99.13
   CMP-3-deoxy-D-manno-octulosonate + 3-Deoxy-D-manno-octulosonyl-lipid IV(A) -> Di[3-deoxy-D-manno-octulosonyl]-lipid IV(A) + CMP  (cytosol)
   Genes: Asuc_0676

64. Lauroyl-KDO2-lipid IV(A) + Acyl-carrier protein <=> Dodecanoyl-[acyl-carrier protein] + Di[3-deoxy-D-manno-octulosonyl]-lipid IV(A) (EDTXS1), EC 2.3.1.-
   Acyl-carrier protein + Lauroyl-KDO2-lipid IV(A) <-> Dodecanoyl-[acyl-carrier protein] + Di[3-deoxy-D-manno-octulosonyl]-lipid IV(A)  (cytosol)
   Genes: Asuc_0969 or Asuc_1342

65. dodecanoyl-[acyl-carrier-protein]:malonyl-[acyl-carrier-protein] C-acyltransferase (decarboxylating) (3OAS140), EC 2.3.1.41
   Malonyl-[acyl-carrier protein] + Dodecanoyl-[acyl-carrier protein] <-> Acyl-carrier protein + 3-Oxotetradecanoyl-[acp] + CO2  (cytosol)
   Genes: Asuc_0888

66. (3R)-3-Hydroxytetradecanoyl-[acyl-carrier-protein]:NADP+ oxidoreductase (3OAR140), EC 1.1.1.100
   NADP+ + (3R)-3-Hydroxytetradecanoyl-[acyl-carrier protein] <-> NADPH + 3-Oxotetradecanoyl-[acp] + H+  (cytosol)
   Genes: Asuc_1624 or Asuc_2001

67. hexanoyl-[acyl-carrier protein]:malonyl-[acyl-carrier-protein] C-acyltransferase (decarboxylating) (3OAS80), EC 2.3.1.41
   Malonyl-[acyl-carrier protein] + Hexanoyl-[acp] <-> 3-Oxooctanoyl-[acp] + Acyl-carrier protein + CO2  (cytosol)
   Genes: Asuc_0888

68. (3R)-3-Hydroxyoctanoyl-[acyl-carrier-protein]:NADP+ oxidoreductase (3OAR80), EC 1.1.1.100
   (3R)-3-Hydroxyoctanoyl-[acyl-carrier protein] + NADP+ <-> 3-Oxooctanoyl-[acp] + NADPH + H+  (cytosol)
   Genes: Asuc_1624 or Asuc_2001

69. Acyl-[acyl-carrier-protein]:malonyl-[acyl-carrier-protein] C-acyltransferase (decarboxylating) (KAS14), EC 2.3.1.180, 2.3.1.41
   Malonyl-[acyl-carrier protein] + Acetyl-[acyl-carrier protein] <-> Acetoacetyl-[acp] + Acyl-carrier protein + CO2  (cytosol)
   Genes: Asuc_2003 or Asuc_0888

70. Malonyl-CoA:[acyl-carrier-protein] S-malonyltransferase (MCOATA), EC 2.3.1.39
   Acyl-carrier protein + Malonyl-CoA <-> Malonyl-[acyl-carrier protein] + CoA  (cytosol)
   Genes: Asuc_2002

71. butyryl-[acyl-carrier protein]:malonyl-[acyl-carrier-protein] C-acyltransferase (decarboxylating) (3OAS60), EC 2.3.1.41
   Malonyl-[acyl-carrier protein] + Butyryl-[acp] <-> Acyl-carrier protein + 3-Oxohexanoyl-[acp] + CO2  (cytosol)
   Genes: Asuc_0888

72. (3R)-3-Hydroxyhexanoyl-[acyl-carrier-protein]:NADP+ oxidoreductase (3OAR60), EC 1.1.1.100
   NADP+ + (R)-3-Hydroxyhexanoyl-[acp] <-> NADPH + 3-Oxohexanoyl-[acp] + H+  (cytosol)
   Genes: Asuc_1624 or Asuc_2001

73. malonyl-[acyl-carrier protein]-methyl-ester:malonyl-[acyl-carrier protein]  C-acyltransferase (BKACPS), EC 2.3.1.41
   Malonyl-[acyl-carrier protein] + Malonyl-[acp] methyl ester <-> Acyl-carrier protein + 3-Ketoglutaryl-[acp] methyl ester + CO2  (cytosol)
   Genes: Asuc_0888

74. 3-hydroxyglutaryl-[acp]-methyl-ester:NADP+ oxidoreductase (3OCAR50), EC 1.1.1.100
   NADPH + 3-Ketoglutaryl-[acp] methyl ester + H+ <-> NADP+ + 3-Hydroxyglutaryl-[acp] methyl ester  (cytosol)
   Genes: Asuc_1624 or Asuc_2001

75. 3-hydroxyglutaryl-[acp]-methyl-ester hydro-lyase (3HCAD50), EC 4.2.1.59
   3-Hydroxyglutaryl-[acp] methyl ester -> H2O + Enoylglutaryl-[acp] methyl ester  (cytosol)
   Genes: (Asuc_1443 or Asuc_1895) or Asuc_1926

76. glutaryl-[acp]-methyl-ester:NADP+ oxidoreductase (EACPR)
   NADPH + Enoylglutaryl-[acp] methyl ester + H+ <-> Glutaryl-[acp] methyl ester + NADP+  (cytosol)
   Genes: Asuc_1067

77. glutaryl-[acp]-methyl-ester:malonyl-[acyl-carrier protein] C-acyltransferase (decarboxylating) (OPMEACPS), EC 2.3.1.41
   Glutaryl-[acp] methyl ester + Malonyl-[acyl-carrier protein] -> Acyl-carrier protein + CO2 + 3-Ketopimeloyl-[acp] methyl ester  (cytosol)
   Genes: Asuc_0888

78. 3-hydroxypimeloyl-[acp]-methyl-ester:NADP+ oxidoreductase (OPMEACPR), EC 1.1.1.100
   NADPH + 3-Ketopimeloyl-[acp] methyl ester + H+ <-> 3-Hydroxypimeloyl-[acp] methyl ester + NADP+  (cytosol)
   Genes: Asuc_1624 or Asuc_2001

79. 3-hydroxypimeloyl-[acp]-methyl-ester hydro-lyase (OPMEACPD), EC 4.2.1.59
   3-Hydroxypimeloyl-[acp] methyl ester -> H2O + Enoylpimeloyl-[acp] methyl ester  (cytosol)
   Genes: (Asuc_1443 or Asuc_1895) or Asuc_1926

80. pimelyl-[acyl-carrier protein]-methyl-ester:NADP+ oxidoreductase (EACPR2)
   NADPH + Enoylpimeloyl-[acp] methyl ester + H+ <-> NADP+ + Pimelyl-[acyl-carrier protein] methyl ester  (cytosol)
   Genes: Asuc_1067

81. Decanoyl-[acyl-carrier protein]:malonyl-[acyl-carrier-protein] C-acyltransferase (decarboxylating) (3OAS120), EC 2.3.1.41
   Malonyl-[acyl-carrier protein] + Decanoyl-[acp] <-> Acyl-carrier protein + 3-Oxododecanoyl-[acp] + CO2  (cytosol)
   Genes: Asuc_0888

82. (3R)-3-Hydroxydodecanoyl-[acyl-carrier-protein]:NADP+ oxidoreductase (3OAR120), EC 1.1.1.100
   (R)-3-Hydroxydodecanoyl-[acp] + NADP+ <-> NADPH + 3-Oxododecanoyl-[acp] + H+  (cytosol)
   Genes: Asuc_1624 or Asuc_2001

83. Octanoyl-[acyl-carrier protein]:malonyl-[acyl-carrier-protein] C-acyltransferase (decarboxylating) (3OAS100), EC 2.3.1.41
   Malonyl-[acyl-carrier protein] + Octanoyl-[acp] <-> Acyl-carrier protein + 3-Oxodecanoyl-[acp] + CO2  (cytosol)
   Genes: Asuc_0888

84. (3R)-3-Hydroxydecanoyl-[acyl-carrier-protein]:NADP+ oxidoreductase (3OAR100), EC 1.1.1.100
   NADP+ + (3R)-3-Hydroxydecanoyl-[acyl-carrier protein] <-> NADPH + 3-Oxodecanoyl-[acp]  (cytosol)
   Genes: Asuc_1624 or Asuc_2001

85. Hexadecanoyl-[acp] + Malonyl-[acyl-carrier protein] <=> 3-Oxostearoyl-[acp] + Acyl-carrier protein + CO2 (3OAS180), EC 2.3.1.41
   Malonyl-[acyl-carrier protein] + Hexadecanoyl-[acp] <-> 3-Oxostearoyl-[acp] + Acyl-carrier protein + CO2  (cytosol)
   Genes: Asuc_0888

86. 3-Oxostearoyl-[acp] + NADPH + H+ <=> 3-Hydroxyoctadecanoyl-[acp] + NADP+ (3OAR180), EC 1.1.1.100
   3-Oxostearoyl-[acp] + NADPH + H+ <-> NADP+ + 3-Hydroxyoctadecanoyl-[acp]  (cytosol)
   Genes: Asuc_1624 or Asuc_2001

87. 3-Hydroxyoctadecanoyl-[acp] <=> (2E)-Octadecenoyl-[acp] + H2O (3HAD180), EC 2.3.1.-, 4.2.1.-, 4.2.1.61
   3-Hydroxyoctadecanoyl-[acp] <-> H2O + (2E)-Octadecenoyl-[acp]  (cytosol)
   Genes: (Asuc_1443 or Asuc_1895) or Asuc_1926

88. (2E)-Octadecenoyl-[acp] + NADH + H+ <=> Octadecanoyl-[acyl-carrier protein] + NAD+ (EAR181x)
   NADH + (2E)-Octadecenoyl-[acp] + H+ <-> Octadecanoyl-[acyl-carrier protein] + NAD+  (cytosol)
   Genes: Asuc_1067

89. FADSD182c9_12, EC 1.14.19.-
   Nitrate + Octadecanoyl-[acyl-carrier protein] + Menaquinol -> Nitrite + c182_c9_12_ACP + H2O + Menaquinone  (cytosol)

90. G3POAT, EC 2.3.1.15
   sn-Glycerol 3-phosphate + 0.10746 c182_c9_12_ACP + 0.41148 Hexadecanoyl-[acp] + 0.01059 Octadecanoyl-[acyl-carrier protein] + 0.03201 Octadecenoyl-[acyl-carrier protein] + 0.43846 Hexadecenoyl-[acyl-carrier protein] -> Acyl-carrier protein + agl3p  (cytosol)
   Genes: Asuc_1763 or Asuc_1071

91. acetyl-CoA:[acyl-carrier-protein] S-acetyltransferase (ACOATA), EC 2.3.1.180
   Acyl-carrier protein + Acetyl-CoA <-> CoA + Acetyl-[acyl-carrier protein]  (cytosol)
   Genes: Asuc_2003

92. (3R)-3-hydroxymyristoyl-[acyl-carrier protein]:UDP-3-O-[(3R)-3-hydroxymyristoyl]-alpha-D-glucosamine N-acetyltransferase (U23GAAT), EC 2.3.1.-
   Acyl-carrier protein + UDP-2,3-bis(3-hydroxytetradecanoyl)glucosamine <-> UDP-3-O-(3-hydroxytetradecanoyl)-D-glucosamine + (3R)-3-Hydroxytetradecanoyl-[acyl-carrier protein]  (cytosol)
   Genes: Asuc_1962

93. (3R)-3-Hydroxypalmitoyl-[acyl-carrier-protein] hydro-lyase (3HAD140), EC 4.2.1.59
   (3R)-3-Hydroxytetradecanoyl-[acyl-carrier protein] <-> trans-Tetradec-2-enoyl-[acp] + H2O  (cytosol)
   Genes: Asuc_1895 or Asuc_1443

94. Tetradecanoyl-[acyl-carrier protein]:malonyl-CoA C-acyltransferase(decarboxylating, oxoacyl- and enoyl-reducing) (EAR140x), EC 1.3.1.9
   Tetradecanoyl-[acp] + NAD+ <-> NADH + trans-Tetradec-2-enoyl-[acp] + H+  (cytosol)
   Genes: Asuc_1067

95. (R)-3-Hydroxytetradecanoly-[acyl-carrier-protein]:UDP-N-acetyl-glucosamine 3-O-(3-hydroxytetradecanoyl)transferase (UAGAAT), EC 2.3.1.129
   UDP-N-acetyl-alpha-D-glucosamine + (3R)-3-Hydroxytetradecanoyl-[acyl-carrier protein] -> Acyl-carrier protein + UDP-3-O-(3-hydroxytetradecanoyl)-N-acetylglucosamine  (cytosol)
   Genes: Asuc_1894

96. Tetradecanoyl-[acyl-carrier protein]:malonyl-[acyl-carrier-protein] C-acyltransferase (decarboxylating) (3OAS160), EC 2.3.1.41
   Malonyl-[acyl-carrier protein] + Tetradecanoyl-[acp] <-> Acyl-carrier protein + 3-Oxohexadecanoyl-[acp] + CO2  (cytosol)
   Genes: Asuc_0888

97. (3R)-3-Hydroxypalmitoyl-[acyl-carrier-protein]:NADP+ oxidoreductase (3OAR160), EC 1.1.1.100
   (3R)-3-Hydroxypalmitoyl-[acyl-carrier protein] + NADP+ <-> NADPH + 3-Oxohexadecanoyl-[acp] + H+  (cytosol)
   Genes: Asuc_1624 or Asuc_2001

98. Di[3-deoxy-D-manno-octulosonyl]-lipid A + Acyl-carrier protein <=> Tetradecanoyl-[acp] + Lauroyl-KDO2-lipid IV(A) (EDTXS2), EC 2.3.1.-
   Acyl-carrier protein + Di[3-deoxy-D-manno-octulosonyl]-lipid A <-> Lauroyl-KDO2-lipid IV(A) + Tetradecanoyl-[acp]  (cytosol)
   Genes: Asuc_0969 or Asuc_1342

99. UDP-3-O-[(3R)-3-hydroxymyristoyl]-N-acetylglucosamine amidohydrolase (UHGADA), EC 3.5.1.-
   UDP-3-O-(3-hydroxytetradecanoyl)-N-acetylglucosamine + H2O -> UDP-3-O-(3-hydroxytetradecanoyl)-D-glucosamine + Acetate  (cytosol)
   Genes: (Asuc_1443 or Asuc_1895) or Asuc_1926

100. AG3POAT, EC 2.3.1.51
   0.10746 c182_c9_12_ACP + 0.41148 Hexadecanoyl-[acp] + 0.01059 Octadecanoyl-[acyl-carrier protein] + agl3p + 0.03201 Octadecenoyl-[acyl-carrier protein] + 0.43846 Hexadecenoyl-[acyl-carrier protein] -> Phosphatidate + Acyl-carrier protein  (cytosol)
   Genes: Asuc_1763 or Asuc_1071

101. CTP:phosphatidate cytidyltransferase (PACDT), EC 2.7.7.41
   Phosphatidate + CTP -> Diphosphate + CDP-diacylglycerol  (cytosol)
   Genes: Asuc_1966

102. CDP-diacylglycerol:sn-glycerol-3-phosphate 3-phosphatidyltransferase (PGLYCPS), EC 2.7.8.5
   sn-Glycerol 3-phosphate + CDP-diacylglycerol -> CMP + Phosphatidylglycerophosphate  (cytosol)
   Genes: Asuc_1699

103. Phosphatidylglycerophosphate phosphohydrolase (PGLYCPP), EC 3.1.3.27
   H2O + Phosphatidylglycerophosphate <-> Orthophosphate + Phosphatidylglycerol  (cytosol)
   Genes: Asuc_1485

104. Phospholipids
   1.07489 Phosphatidylethanolamine + 0.34305 Phosphatidylglycerol -> PHOSPHOLIPID  (cytosol)

105. 2 Phosphatidylglycerol <=> Cardiolipin + Glycerol (CLPNS)
   2 Phosphatidylglycerol -> Cardiolipin + Glycerol  (cytosol)
   Genes: Asuc_0144

106. ATP:glycerol 3-phosphotransferase (GLYK), EC 2.7.1.30
   ATP + Glycerol -> sn-Glycerol 3-phosphate + ADP  (cytosol)
   Genes: Asuc_0169 or Asuc_1604

107. GLYCDHmq, EC 1.1.5.3
   sn-Glycerol 3-phosphate + Menaquinone -> Glycerone phosphate + Menaquinol  (cytosol)
   Genes: (Asuc_0204 or Asuc_0203) or Asuc_0205

108. D-fructose 1-phosphate D-glyceraldehyde-3-phosphate-lyase (FBA2), EC 4.1.2.13
   D-Fructose 1-phosphate <-> D-Glyceraldehyde + Glycerone phosphate  (cytosol)
   Genes: Asuc_0536

109. L-Fuculose-1-phosphate lactaldehyde-lyase (FCLPA), EC 4.1.2.17
   L-Fuculose 1-phosphate <-> Glycerone phosphate + (S)-Lactaldehyde  (cytosol)
   Genes: Asuc_0121

110. sn-Glycerol-3-phosphate:NADP+ 2-oxidoreductase (G3PD2), EC 1.1.1.94
   NADPH + Glycerone phosphate + H+ -> sn-Glycerol 3-phosphate + NADP+  (cytosol)
   Genes: Asuc_0385

111. CTP:sn-glycerol-3-phosphate cytidylyltransferase (G3PCT), EC 2.7.7.39
   sn-Glycerol 3-phosphate + CTP <-> CDP-glycerol + Diphosphate  (cytosol)
   Genes: Asuc_0816

112. D-glyceraldehyde-3-phosphate aldose-ketose-isomerase (TPI), EC 5.3.1.1
   D-Glyceraldehyde 3-phosphate <-> Glycerone phosphate  (cytosol)
   Genes: (Asuc_1575 or Asuc_0677) or Asuc_1601

113. sn-Glycerol-3-phosphate:NAD+ 2-oxidoreductase (GL3PD), EC 1.1.1.94
   NADH + Glycerone phosphate + H+ -> sn-Glycerol 3-phosphate + NAD+  (cytosol)
   Genes: Asuc_0385

114. D-fructose-1,6-bisphosphate D-glyceraldehyde-3-phosphate-lyase (glycerone-phosphate-forming) (FBA), EC 4.1.2.13
   D-Fructose 1,6-bisphosphate <-> D-Glyceraldehyde 3-phosphate + Glycerone phosphate  (cytosol)
   Genes: Asuc_0536

115. sedoheptulose-7-phosphate:D-glyceraldehyde-3-phosphate glycolaldehyde transferase (TKT1), EC 2.2.1.1
   D-Glyceraldehyde 3-phosphate + Sedoheptulose 7-phosphate <-> alpha-D-Ribose 5-phosphate + D-Xylulose 5-phosphate  (cytosol)
   Genes: Asuc_0265 or Asuc_0171

116. ATP:D-ribose-5-phosphate diphosphotransferase (PRPPS), EC 2.7.6.1
   alpha-D-Ribose 5-phosphate + ATP -> AMP + 5-Phospho-alpha-D-ribose 1-diphosphate  (cytosol)
   Genes: Asuc_1752

117. N-(5-Phospho-D-ribosyl)anthranilate:pyrophosphate phosphoribosyl-transferase (ANPRT), EC 2.4.2.18
   5-Phospho-alpha-D-ribose 1-diphosphate + Anthranilate -> N-(5-Phospho-D-ribosyl)anthranilate + Diphosphate  (cytosol)
   Genes: Asuc_1270

118. N-(5-Phospho-beta-D-ribosyl)anthranilate ketol-isomerase (PRAIi), EC 5.3.1.24
   N-(5-Phospho-D-ribosyl)anthranilate <-> 1-(2-Carboxyphenylamino)-1-deoxy-D-ribulose 5-phosphate  (cytosol)
   Genes: Asuc_1269